EC 3.1.3.1: alkaline phosphatase (BRENDA) (part 8 of 13)

Taguchi, M.; Chida, K. Effects of Colchicine on Localization of Alkaline Phosphatase in McA-RH 7777 Rat Hepatoma Cells (2008), Acta Histochem. Cytochem., 41, 149-155.
Organisms: Rattus norvegicus
Localisation: Golgi apparatus (ALP is localized in the Golgi area of the cytoplasm in solitary McA-RH 7777 cells cultured at low concentration. Contact between McA-RH 7777 cells promotes the translocation of ALP from the Golgi area of the cytoplasm to the plasma membrane. Colchicine caused siruption of the Golgi complex into fragments, which scatters throughout the cytoplasm, does not interfere with translocation of ALP to the plasma membrane)
Source tissue: McA-RH7777 cell
Names used: alkaline phosphatase; ALP

Zhang, Y.; Ji, C.; Zhang, X.; Yang, Z.; Peng, J.; Qiu, R.; Xie, Y.; Mao, Y. A moderately thermostable alkaline phosphatase from Geobacillus thermodenitrificans T2: cloning, expression and biochemical characterization (2008), Appl. Biochem. Biotechnol., 151, 81-92.
Organisms: Geobacillus thermodenitrificans
Protein: A8WEG4
Substrates and products: 4-nitrophenyl phosphate + H2O -> 4-nitrophenol + phosphate
Metals and ions: Co2+ (a divalent cation is essential, with a combination of Mg2+ and Co2+ or Zn2+ preferred); Mg2+ (a divalent cation is essential, with a combination of Mg2+ and Co2+ or Zn2+ preferred); Zn2+ (a divalent cation is essential, with a combination of Mg2+ and Co2+ or Zn2+ preferred)
Inhibitors (-): EDTA (10 mM, 99% inhibition); inorganic phosphate; enzyme is resistant to urea and dithioreitol; vanadate (10 mM, 89% inhibition)
KM: 0.0315 mM for 4-nitrophenyl phosphate
Molecular weight: 42150 Da (deduced from cDNA)
pH optimum: 9
Temperature optimum: 65 °C (optimal temperature)
Temperature range: 45-60 °C (enzyme retains a high activity between 45°C-60°C)
Thermal stability: enzyme gets quickly inactivated at 80°C for 15 min, exhibiting a half-life of 8 min at 70°C
Cloning: overexpressed in Escherichia coli and purified as a hexa-His-tagged fusion protein
Names used: alkaline phosphatase; Gtd AP

Liao, J.H.; Chen, Q.X.; Zhang, Q.; Yang, Y.; Shi, Y. Unfolding and inactivation of Abalone (Haliotis diversicolor) alkaline phosphatase during denaturation by guanidine hydrochloride (2008), Appl. Biochem. Biotechnol., 158, 323-333.
Organisms: Haliotis diversicolor
Substrates and products: 4-nitrophenyl phosphate + H2O -> 4-nitrophenol + phosphate
Inhibitors (-): guanidine hydrochloride (inactivation of the enzyme by GuHCl (guanidine hydrochloride) is a slow, reversible reaction with fractional remaining activity. The microscopic rate constants are determined. The enzyme is protected by the substrate to a certain extent during guanidine denaturation. The changes of conformation of the enzyme in different concentrations of GuHCl are studied. The inactivation occurs before the noticeable conformational changes of the enzyme molecule as a whole can be detected, which suggests that the active site of the enzyme has more flexibility than the whole enzyme molecule)
pH optimum: 10.1 (assay at)
Temperature optimum: 37 °C (assay at)
Purification: crude extract is purified using ion exchange gel DEAE-32, then by filtration chromatograph through Sephadex G-200, and ion exchange gel DEAE-32
Names used: alkaline phosphatase; ALPase

Nilgiriwala, K.S.; Alahari, A.; Rao, A.S.; Apte, S.K. Cloning and overexpression of alkaline phosphatase PhoK from Sphingomonas sp. strain BSAR-1 for bioprecipitation of uranium from alkaline solutions (2008), Appl. Environ. Microbiol., 74, 5516-5523.
Organisms: Sphingomonas sp. BSAR-1
Protein: phoK (A1YYW7)
Substrates and products: 4-nitrophenyl phosphate + H2O -> 4-nitrophenol + phosphate; beta-glycerophosphate + H2O -> glycerol + phosphate (uranium precipitation assay: uranyl carbonate solution in carbonate-bicarbonate buffer, supplemented with beta-glycerophosphate as the substrate at 30°C under static nongrowing conditions in a final volume of 5 ml)
Subunits: multimer (x * 60000, SDS-PAGE)
Molecular weight: 60000 Da (x * 60000, SDS-PAGE); 200000 Da (approximately, gel filtration)
pH optimum: 9 (assay at)
Temperature optimum: 30 °C (assay at)
Cloning: phoK is cloned and overexpressed in Escherichia coli strain BL21(DE3). The resultant Escherichia coli strain EK4 overexpress cellular activity 55times higher and secrete extracellular PhoK activity 13times higher than Sphingomonas sp. strain BSAR-1. The recombinant strain very rapidly precipitate more that 90% of input uranium in less than 2 h from alkaline solutions (pH 9) containing 0.5 to 5 mM of uranyl carbonate. In recombinant strain EK4, precipitated uranium remains cell bound. The EK4 cells exhibited a much higher loading capacity of 3.8 g uranium/g dry weight in less than 2 h compared to only 1.5 g uranium/g dry weight in more than 7 h in strain BSAR-1
Application: biotechnology (the data demonstrate the potential utility of genetically engineering PhoK for the bioprecipitation of uranium from alkaline solutions)
Names used: alkaline phosphatase; phoK

Furuhashi, K. Alkaline phosphatase of Physarum polycephalum is insoluble (2008), Arch. Microbiol., 189, 151-156.
Organisms: Physarum polycephalum
Substrates and products: 4-nitrophenyl phosphate + H2O -> 4-nitrophenol + phosphate
Metals and ions: Mg2+ (requires Mg2+)
Inhibitors (-): 2-glycerophosphate; NaF
IC50: 18 mM for 2-glycerophosphate; 49 mM for NaF
Subunits: monomer (1 * 105000, SDS-PAGE under reducing conditions)
Molecular weight: 100000 Da (SDS-PAGE, non-reducing condition); 105000 Da (SDS-PAGE, reducing condition)
pH optimum: 8.8
pH range: 7.5-8.8 (no enzymatic activity below pH 6.2 or higher than pH 9.2)
Temperature optimum: 30 °C (assay at)
Purification: using column chromatography and preparative electrophoresis
Names used: alkaline phosphatase

Sesana, S.; Re, F.; Bulbarelli, A.; Salerno, D.; Cazzaniga, E.; Masserini, M. Membrane features and activity of GPI-anchored enzymes: alkaline phosphatase reconstituted in model membranes (2008), Biochemistry, 47, 5433-5440.
Organisms: Homo sapiens
Substrates and products: 4-nitrophenyl phosphate + H2O -> 4-nitrophenol + phosphate
pH optimum: 10 (assay at)
Temperature optimum: 37 °C (assay at)
Purification: purified from human placental tissue extract. The purity of PLAP after a gel filtration step is above 97%
Application: molecular biology (influence of membrane lipid environment on the activity of GPI-anchored enzymes is investigated with PLAP reconstituted by a detergent-dialysis technique in liposomes composed of palmitoyloleoylphosphatidylcholine, alone or in mixture with lipids enriched along with the protein within lipid rafts. The highest Vmax is recorded for a phosphatidylcholine/10% monosialoganglioside, while the lowest for a phosphatidylcholine/30% cholesterol mixture and for raft-mimicking 1:1:1 phosphatidylcholine/sphingolipid/cholesterol liposomes. No significant differences in Km are detected. The GPI-enzyme activity is affected by membrane curvature)
Names used: placental alkaline phosphatase; PLAP

OBrien, P.J.; Lassila, J.K.; Fenn, T.D.; Zalatan, J.G.; Herschlag, D. Arginine coordination in enzymatic phosphoryl transfer: evaluation of the effect of Arg166 mutations in Escherichia coli alkaline phosphatase (2008), Biochemistry, 47, 7663-7672.
Organisms: Escherichia coli
Protein: phoA (P00634)
Reaction and mechanism: a phosphate monoester + H2O = an alcohol + phosphate (Arg166 contributes to catalysis through binding interactions and through additional transition state stabilization that may arise from complementarity of the guanidinum group to the geometry of the trigonal bipyramidal transition state)
Substrates and products: 4-nitrophenyl phosphate + H2O -> 4-nitrophenol + phosphate; ethyl phosphate + H2O -> ethanol + phosphate
Metals and ions: Mg2+; Zn2+
Inhibitors (-): inorganic phosphate
Ki: 0.0011 mM for inorganic phosphate (pH 8.0, 25°C, wild-type); 0.075 mM for inorganic phosphate (pH 8.0, 25°C, mutant R166K); 0.46 mM for inorganic phosphate (pH 8.0, 25°C, mutant R166S); 0.65 mM for inorganic phosphate (pH 8.0, 25°C, mutant R166A)
kcat: kcat/KM (1/Msec) wild-type: 140000, mutant R166K: 20, mutant R166S: 24; 0.3 s-1 for 4-nitrophenyl phosphate (pH 8.0, 25°C, mutant R166A); 0.5 s-1 for 4-nitrophenyl phosphate (pH 8.0, 25°C, mutant R166S); 0.65 s-1 for 4-nitrophenyl phosphate (pH 8.0, 25°C, mutant R166K); 12 s-1 for 4-nitrophenyl phosphate (pH 8.0, 25°C, wild-type)
Variants: the results show that the role of the arginine side chain extends beyond its positive charge, as the Arg166Lys mutant is as compromised in activity as Arg166Ser. Through measurement of individual reaction steps, a free energy profile for the hydrolysis of the enzyme-phosphate intermediate is constructed. This analysis indicates that the arginine side chain strengthens binding by approximately 3 kcal/mol and provides an additional 1-2 kcal/mol stabilization of the chemical transition state; R166A (kcat (1/sec) (substrate: 4-nitrophenyl phosphate): 0.3); R166K (kcat (1/sec) (substrate: 4-nitrophenyl phosphate): 0.65); R166S (kcat (1/sec) (substrate: 4-nitrophenyl phosphate): 0.5)
pH optimum: 8 (assay at)
Temperature optimum: 25 °C (assay at)
Crystal structure: a 2.1 A X-ray diffraction structure of Arg166Ser alkaline phosphatase is presented, which shows little difference in enzyme structure compared to the wild-type enzyme but shows a significant reorientation of the bound phosphate
Names used: alkaline phosphatase

Xie, L.P.; Xu, G.R.; Cao, W.Z.; Zhang, J.; Zhang, R.Q. An essential tryptophan residue in alkaline phosphatase from pearl oyster (Pinctada fucata) (2008), Biochemistry (Moscow), 73, 87-91.
Organisms: Pinctada fucata
Protein: Q17TZ1
Substrates and products: 2-glycerol phosphate + H2O -> glycerol + phosphate; 4-nitrophenyl phosphate + H2O -> 4-nitrophenol + phosphate
Inhibitors (-): phosphate (competitive inhibitor); tungstate (competitive inhibitor)
Variants: ALP is completely inactivated in the presence of 0.2 mM N-bromosuccinimide. Inactivation of purified alkaline phosphatase by N-bromosuccinimide is dependent on modification of only one of five tryptophan residues in the enzyme. Substrate protection experiments show that the tryptophan residue is not located at the substratebinding site but is involved in the catalytic activity
pH optimum: 10 (assay at)
Temperature optimum: 25 °C (assay at)
Purification: using L-histidyldia-zobenzylphosphonic acid agarose affinity chromatography
Names used: alkaline phosphatase; ALP

Helland, R.; Larsen, R.L.; Asgeirsson, B. The 1.4 A crystal structure of the large and cold-active Vibrio sp. alkaline phosphatase (2009), Biochim. Biophys. Acta, 1794, 297-308.
Organisms: Vibrio sp.
Subunits: dimer (crystal structure)
Crystal structure: crystal structure of the enzyme at 1.4 A resolution is reported and compared to alkaline phosphatases from other species. The surface does not have the high negative charge density as observed in shrimp alkaline phosphatase, but a positively charged patch is observed around the active site that may be favourable for substrate binding. The dimer interface has a similar number of non-covalent interactions and the crown-domain is the largest observed in known alkaline phosphatases. The catalytic serines are refined with multiple conformations in both monomers. One of the ligands to the catalytic zinc ion in binding site M1 is directly connected to the crown-domain and is closest to the dimmer interface. Subtle movements in metal ligands may help in the release of the product and/or facilitate prior dephosphorylation of the covalent intermediate
Names used: alkaline phosphatase

Dziedziejko, V.; Safranow, K.; Slowik-Zylka, D.; Machoy-Mokrzynska, A.; Millo, B.; Machoy, Z.; Chlubek, D. Characterisation of rat and human tissue alkaline phosphatase isoforms by high-performance liquid chromatography and agarose gel electrophoresis (2009), Biochimie, 91, 445-452.
Organisms: Rattus norvegicus
Protein: Alpl (P08289)
Substrates and products: 4-nitrophenyl phosphate + H2O -> 4-nitrophenol + phosphate
Inhibitors (-): L-phenylalanine (10 mM, 100% inhibition; 10 mM, 100% inhibition; 10 mM, 37% inhibition; 10 mM, 37% inhibition, bone isoenzyme; 10 mM, 62% inhibition, isoenzyme rTI2A; 10 mM, 70% inhibition, isoenzyme rTI2B); lectin (5 g/L, precipitation by lectin: 100%; 5 g/L, precipitation by lectin: 100%; 5 g/L, precipitation by lectin: 100%, bone isoenzyme; 5 g/L, precipitation by lectin: 58%, isoenzyme rTI2B; 5 g/L, precipitation by lectin: 76%, isoenzyme rTI2A); Urea (3 mM, 100% inhibition; 3 mM, 100% inhibition; 3 mM, 68% inhibition, bone isoenzyme; 3 mM, 70% inhibition, isoenzyme rTI2B; 3 mM, 71% inhibition; 3 mM, 80% inhibition, isoenzyme rTI2A)
Specific activity: 56% of intestinal activity is retained using HPLC for separation; 57% of intestinal activity is retained using HPLC for separation. Increased activity is detected after cleaving ALP from the cellular membrane by GPI-specific phospholipase C
Localisation: membrane (ALP is found in the soluble form as well as in the insoluble form bound to the mebrane via a GPI anchor); soluble (ALP is found in the soluble form as well as in the insoluble form bound to the mebrane via a GPI anchor)
Source tissue: bone; intestine; liver
Thermal stability: 56 °C (15 min, 100% inactivation); 56 °C (15 min, 27% inactivation, isoenzyme rTI2B); 56 °C (15 min, 32% inactivation); 56 °C (15 min, 52% inactivation, isoenzyme rTI2A); 56 °C (15 min, 78% inactivation, bone isoenzyme)
Purification: by using HPLC separation of a intestinal homogenate two ALP peaks (rTI2A and rTI2B) are obtained; by using HPLC separation of a rat bone homogenate one peak is obtained; by using HPLC separation of a rat liver homogenate three peaks are obtained (rTL1, rTL2 and rTL3)
Names used: alkaline phosphatase; ALP (liver isoform); ALP (bone isoform); ALP (intestinal isoform); rTB; rTI2A; rTI2B; rTL1; rTL2; rTL3

Kalita, D.; Das, S.P.; Islam, N.S. Kinetics of Inhibition of Rabbit Intestine Alkaline Phosphatase by Heteroligand Peroxo Complexes of Vanadium(V) and Tungsten(VI) (2008), Biol. Trace Elem. Res., 128, 200-219.
Organisms: Oryctolagus cuniculus
Substrates and products: 4-nitrophenyl phosphate + H2O -> 4-nitrophenol + phosphate
Inhibitors (-): with increase in concentration of the inhibitor complexes from 0.005 to 0.04 mM, an increase in Km value is observed. Each of the inhibitors serves as a mixed type of inhibitor of ALP, combining competitive and noncompetitive modes of inhibition; Na[VO(O2)2(asparagine)]H2O; Na[VO(O2)2(glutamine)]H2O; Na[VO(O2)2(glycyl-glycine)(H2O)]H2O; Na[VO(O2)2(triglycine)]3H2O; [WO(O2)2(glycyl-glycine)(H2O)]3H2O; [WO(O2)2(triglycine)]3H2O
Ki: 0.006 mM for Na[VO(O2)2(triglycine)]3H2O (pH 10, 30°C); 0.01 mM for Na[VO(O2)2(glycyl-glycine)(H2O)]H2O (pH 10, 30°C); 0.0118 mM for [WO(O2)2(triglycine)]3H2O (pH 10, 30°C); 0.012 mM for Na[VO(O2)2(asparagine)]H2O (pH 10, 30°C); 0.013 mM for Na[VO(O2)2(glutamine)]H2O (pH 10, 30°C); 0.0147 mM for [WO(O2)2(glycyl-glycine)(H2O)]3H2O (pH 10, 30°C)
IC50: 0.0025 mM for Na[VO(O2)2(triglycine)]3H2O (pH 10, 30°C); 0.0049 mM for [WO(O2)2(triglycine)]3H2O (pH 10, 30°C); 0.0118 mM for Na[VO(O2)2(glycyl-glycine)(H2O)]H2O (pH 10, 30°C); 0.0142 mM for [WO(O2)2(glycyl-glycine)(H2O)]3H2O (pH 10, 30°C); 0.015 mM for Na[VO(O2)2(asparagine)]H2O (pH 10, 30°C); 0.0165 mM for Na[VO(O2)2(glutamine)]H2O (pH 10, 30°C)
KM: 2.8 mM for 4-nitrophenyl phosphate (pH 10, 30°C)
pH optimum: 10 (assay at)
Temperature optimum: 30 °C (assay at)
Names used: alkaline phosphatase; ALP

Sidique, S.; Ardecky, R.; Su, Y.; Narisawa, S.; Brown, B.; Millan, J.L.; Sergienko, E.; Cosford, N.D. Design and synthesis of pyrazole derivatives as potent and selective inhibitors of tissue-nonspecific alkaline phosphatase (TNAP) (2009), Bioorg. Med. Chem. Lett., 19, 222-225.
Organisms: Bos taurus
Protein: ALPL (P09487)
Inhibitors (-): 1-[[3-(2,4-dichlorophenyl)-1H-pyrazol-5-yl]carbonyl]-4-ethylpiperazine; 1-[[3-(2,4-dichlorophenyl)-1H-pyrazol-5-yl]carbonyl]-4-methylpiperazine; 1-[[3-(2,4-dichlorophenyl)-1H-pyrazol-5-yl]carbonyl]azepane; 2-(4-[[3-(2,4-dichlorophenyl)-1H-pyrazol-5-yl]carbonyl]piperazin-1-yl)ethanol; 3-(2,4-dichloro-5-fluorophenyl)-N,N-bis(2-hydroxyethyl)-1H-pyrazole-5-carboxamide; 3-(2,4-dichloro-5-fluorophenyl)-N,N-dimethyl-1H-pyrazole-5-carboxamide; 3-(2,4-dichloro-5-fluorophenyl)-N-(1-methylethyl)-1H-pyrazole-5-carboxamide; 3-(2,4-dichloro-5-fluorophenyl)-N-(2-hydroxyethyl)-1H-pyrazole-5-carboxamide; 3-(2,4-dichloro-5-fluorophenyl)-N-(3-hydroxypropyl)-1H-pyrazole-5-carboxamide; 3-(2,4-dichlorophenyl)-1H-pyrazole-5-carbohydrazide; 3-(2,4-dichlorophenyl)-N,N-bis(2-hydroxyethyl)-1H-pyrazole-5-carboxamide; 3-(2,4-dichlorophenyl)-N,N-diethyl-1H-pyrazole-5-carboxamide; 3-(2,4-dichlorophenyl)-N,N-dimethyl-1H-pyrazole-5-carboxamide; 3-(2,4-dichlorophenyl)-N-(1-methylethyl)-1H-pyrazole-5-carboxamide; 3-(2,4-dichlorophenyl)-N-(2-hydroxyethyl)-1H-pyrazole-5-carboxamide; 3-(2,4-dichlorophenyl)-N-(2-methoxyethyl)-1H-pyrazole-5-carboxamide; 3-(2,4-dichlorophenyl)-N-(2-methylpropyl)-1H-pyrazole-5-carboxamide; 3-(2,4-dichlorophenyl)-N-(3-hydroxypropyl)-1H-pyrazole-5-carboxamide; 3-(2,4-dichlorophenyl)-N-(3-methylbutyl)-1H-pyrazole-5-carboxamide; 3-(2,4-dichlorophenyl)-N-(4-hydroxybutyl)-1H-pyrazole-5-carboxamide; 3-(2,4-difluorophenyl)-N-(2-hydroxyethyl)-1H-pyrazole-5-carboxamide; 4-[[3-(2,4-dichlorophenyl)-1H-pyrazol-5-yl]carbonyl]morpholine; N-(2-hydroxyethyl)-3-(2,3,4-trichlorophenyl)-1H-pyrazole-5-carboxamide; N-(2-hydroxyethyl)-3-(2,4,5-trifluorophenyl)-1H-pyrazole-5-carboxamide; N-tert-butyl-3-(2,4-dichlorophenyl)-1H-pyrazole-5-carboxamide
IC50: 0.000005 mM for N-(2-hydroxyethyl)-3-(2,3,4-trichlorophenyl)-1H-pyrazole-5-carboxamide; 0.000031 mM for 3-(2,4-dichlorophenyl)-N-(3-hydroxypropyl)-1H-pyrazole-5-carboxamide; 0.000035 mM for 3-(2,4-dichlorophenyl)-N-(4-hydroxybutyl)-1H-pyrazole-5-carboxamide; 0.000035 mM for 3-(2,4-difluorophenyl)-N-(2-hydroxyethyl)-1H-pyrazole-5-carboxamide; 0.000044 mM for 3-(2,4-dichlorophenyl)-1H-pyrazole-5-carbohydrazide; 0.000044 mM for 3-(2,4-dichlorophenyl)-N-(2-hydroxyethyl)-1H-pyrazole-5-carboxamide; 0.000046 mM for 3-(2,4-dichlorophenyl)-N-(2-methoxyethyl)-1H-pyrazole-5-carboxamide; 0.000047 mM for 3-(2,4-dichlorophenyl)-N,N-bis(2-hydroxyethyl)-1H-pyrazole-5-carboxamide; 0.000051 mM for 3-(2,4-dichlorophenyl)-N-(1-methylethyl)-1H-pyrazole-5-carboxamide; 0.000056 mM for 3-(2,4-dichloro-5-fluorophenyl)-N-(3-hydroxypropyl)-1H-pyrazole-5-carboxamide; 0.000082 mM for 3-(2,4-dichlorophenyl)-N-(2-methylpropyl)-1H-pyrazole-5-carboxamide; 0.0001 mM for 3-(2,4-dichloro-5-fluorophenyl)-N-(2-hydroxyethyl)-1H-pyrazole-5-carboxamide; 0.000119 mM for 3-(2,4-dichlorophenyl)-N,N-dimethyl-1H-pyrazole-5-carboxamide; 0.000127 mM for 3-(2,4-dichloro-5-fluorophenyl)-N,N-bis(2-hydroxyethyl)-1H-pyrazole-5-carboxamide; 0.000134 mM for N-(2-hydroxyethyl)-3-(2,4,5-trifluorophenyl)-1H-pyrazole-5-carboxamide; 0.000285 mM for 3-(2,4-dichlorophenyl)-N,N-diethyl-1H-pyrazole-5-carboxamide; 0.000324 mM for 3-(2,4-dichloro-5-fluorophenyl)-N,N-dimethyl-1H-pyrazole-5-carboxamide; 0.000375 mM for 2-(4-[[3-(2,4-dichlorophenyl)-1H-pyrazol-5-yl]carbonyl]piperazin-1-yl)ethanol; 0.000398 mM for N-tert-butyl-3-(2,4-dichlorophenyl)-1H-pyrazole-5-carboxamide; 0.000459 mM for 3-(2,4-dichlorophenyl)-N-(3-methylbutyl)-1H-pyrazole-5-carboxamide; 0.000488 mM for 1-[[3-(2,4-dichlorophenyl)-1H-pyrazol-5-yl]carbonyl]-4-ethylpiperazine; 0.000574 mM for 4-[[3-(2,4-dichlorophenyl)-1H-pyrazol-5-yl]carbonyl]morpholine; 0.000828 mM for 1-[[3-(2,4-dichlorophenyl)-1H-pyrazol-5-yl]carbonyl]-4-methylpiperazine; 0.00145 mM for 1-[[3-(2,4-dichlorophenyl)-1H-pyrazol-5-yl]carbonyl]azepane; 0.00485 mM for 3-(2,4-dichloro-5-fluorophenyl)-N-(1-methylethyl)-1H-pyrazole-5-carboxamide
Names used: tissue-nonspecific alkaline phosphatase; TNAP

Mota, A.; Silva, P.; Neves, D.; Lemos, C.; Calhau, C.; Torres, D.; Martel, F.; Fraga, H.; Ribeiro, L.; Alcada, M.N.; Pinho, M.J.; Negrao, M.R.; Pedrosa, R.; Guerreiro, S.; Guimaraes, J.T.; Azevedo, I.; Martins, M.J. Characterization of rat heart alkaline phosphatase isoenzymes and modulation of activity (2008), Braz. J. Med. Biol. Res., 41, 600-609.
Organisms: Rattus norvegicus
Substrates and products: 4-nitrophenyl phosphate + H2O -> 4-nitrophenol + phosphate
Activators (+): atenolol (2 mM, 32% activation); corticosterone (0.5 mM, 18% activation); propranolol (2 mM, 18% activation); simvastatin (0.5 mM, 32% activation)
Inhibitors (-): aspirin (2 mM, 84% inhibition); corticosterone (2 mM, 13% inhibition); L-phenylalanine (2 mM, 24% inhibition); levamisole (0.5 mM, 91% inhibition); polyphenol-rich beverages (21% inhibition); progesterone (0.5 mM, 29% inhibition); theophylline (2 mM, 77% inhibition)
Specific activity: 0.031 µmol/min/mg (specific activity in heart)
Source tissue: heart; heart (expressed in heart, demonstrated by RT-PCR)
pH optimum: 10.4 (assay at)
Temperature optimum: 37 °C (assay at)
Names used: alkaline phosphatase; ALP; tissue-nonspecific ALP; tissue-specific intestinal ALP type II

Hossain, A.; Jung, L.K. Expression of bone specific alkaline phosphatase on human B cells (2008), Cell. Immunol., 253, 66-70.
Organisms: Homo sapiens
Source tissue: B-cell (using a monoclonal antibody against bone specific alkaline phosphatase (BAP), its expression is detected in approximately 50% of circulating B cells but not T cells. Following stimulations with Pokeweed Mitogen (PWM) and Staphylococcus aureus Cowan I (SAC), BAP expression on human B cells is increased)
Application: molecular biology (BAP may play an important role in differentiation and maturation of human B cells)
Names used: alkaline phosphatase; BAB; bone specific alkaline phosphatase

Fahmy, A.S.; El-Badry, M.O.; Zein, H.A.; Shousha, W.G.; Mahdy, E.M. Purification and characterization of two alkaline phosphatases from camel small intestine (2008), Egypt. J. Biochem. Mol. Biol., 26, 31-54.
Organisms: Camelus bactrianus
Substrates and products: 2-naphtyl phosphate + H2O -> 2-naphthol + phosphate; 4-nitrophenyl phosphate + H2O -> 4-nitrophenol + phosphate
Inhibitors (-): 2-phenylalanine; EDTA
KM: 0.00026 mM for 4-nitrophenyl phosphate; 0.00034 mM for 4-nitrophenyl phosphate
Source tissue: intestine
Subunits: monomer (1 * 49000, SDS-PAGE); monomer (1 * 35000, SDS-PAGE)
Molecular weight: 35000 Da (gel filtration); 49000 Da (gel filtration)
pH optimum: 10; 10.5
Temperature optimum: 40 °C; 50 °C
Thermal stability: 40 °C (stable up to 40°C); 50 °C (stable up to 50°C)
Purification: by using chromatography on DEAE-cellulose; by using chromatography on DEAE-cellulose. Enzyme is purified to homogenity on Sephacryl S-200 column
Names used: IAP1; IAP2; IAP3; IAP4; IAP5; intestinal alkaline phosphatase

Numa, N.; Ishida, Y.; Nasu, M.; Sohda, M.; Misumi, Y.; Noda, T.; Oda, K. Molecular basis of perinatal hypophosphatasia with tissue-nonspecific alkaline phosphatase bearing a conservative replacement of valine by alanine at position 406. Structural importance of the crown domain (2008), FEBS J., 275, 2727-2737.
Organisms: Homo sapiens
Substrates and products: 4-nitrophenyl phosphate + H2O -> 4-nitrophenol + phosphate
Metals and ions: Mg2+
KM: 0.09 mM for 4-nitrophenyl phosphate (pH 10.5, mutant V406A); 0.21 mM for 4-nitrophenyl phosphate (pH 10.5, wild-type)
kcat: 34 s-1 for 4-nitrophenyl phosphate (pH 10.5, mutant V406A); 971 s-1 for 4-nitrophenyl phosphate (pH 10.5, wild-type)
Variants: V406A (mutant protein shows a markedly reduced alkaline phosphatase activity. Mutant is conveyed to the Golgi apparatus and incorporated into a cold detergent insoluble fraction (raft) at a rate similar to that of the wild-type. Mutant shows increased susceptibility to digestion by trypsin or proteinase K. When purified as a glycosylphosphatidylinositol-anchorless soluble form, mutant protein exhibits a remarkably lower Kcat /Km value compared with that of the wild-type TNSALP); V406F (replacement with phenylalanine results in a low enzyme activity, even though TNSALP (V406F) is processed to the 80 kDa mature form similarly to TNSALP (V406A) and appears on the cell surface like the wild-type protein); V406I (similar to wild-type, leucine and isoleucine can be successfully substituted for the valine residue); V406L (similar to wild-type, leucine and isoleucine can be successfully substituted for the valine residue)
Subunits: homodimer (sucrose density gradient centrifugation, wild-type and V406A form a homodimer)
Molecular weight: 66000 Da (immunoblotting, immature form bearing high mannose-type N-linked oligosaccharides); 80000 Da (immunoblotting, mature form bearing complex-type oligosaccharides)
pH optimum: 10.5 (assay at)
Cloning: expressed in transiently transfected COS-1 cells and in stable CHO-K1 Tet-On cells
Application: medicine (this particular V406A mutation highlights the structural importance of the crown domain with respect to the catalytic function of TNSALP)
Names used: tissue-nonspecific alkaline phosphatase; TNSALP

Barbosa, A.J.; Guimaraes, L.H.; Terenzi, H.F.; Jorge, J.A.; Leone, F.A.; Polizeli, M.L. Purification and biochemical characterization of thermostable alkaline phosphatases produced by Rhizopus microsporus var. rhizopodiformis (2008), Folia Microbiol. (Praha), 53, 509-516.
Organisms: Rhizopus microsporus
Substrates and products: 4-nitrophenyl phosphate + H2O -> 4-nitrophenol + phosphate
Metals and ions: Al3+ (activates only the extracellular form); Mg2+ (stimulates activity of extra- and intracellular form); Mn2+ (stimulates activity of extra- and intracellular form); Na+ (stimulates activity of extra- and intracellular form); Zn2+ (stimulates activity of extra- and intracellular form)
KM: 0.22 mM for 4-nitrophenyl phosphate (intracellular form); 0.28 mM for 4-nitrophenyl phosphate (intracellular form)
Localisation: extracellular; intracellular
Subunits: dimer (2 * 57000, SDS-PAGE)
Molecular weight: 57000 Da (2 * 57000, SDS-PAGE); 118000 Da (gel filtration, intracellular); 120000 Da (gel filtration, extracellular)
pH optimum: 8
Temperature optimum: 65 °C
Purification: using DEAE-cellulose and ConA-sepharose chromatography
Names used: AIP; alkaline phosphatase

Sebastian, M.; Ammerman, J.W. The alkaline phosphatase PhoX is more widely distributed in marine bacteria than the classical PhoA (2009), ISME J., 3, 563-572.
Organisms: Roseobacter denitrificans
Substrates and products: 6,8-difluoro-4-methylumbelliferyl phosphate + H2O -> ?
Specific activity: PhoX activity is elevated 90fold within 5 h after inoculation into phosphate-free medium, whereas activity in cells resuspended in phosphate-replete medium remains almost undetectable
Variants: PhoX knockout mutant shows 10fold diminished compared with wild-type
Names used: alkaline phosphatase; phox

Pilar, M.C.; Ortega, N.; Perez-Mateos, M.; Busto, M.D. Alkaline phosphatase-polyresorcinol complex: characterization and application to seed coating (2009), J. Agric. Food Chem., 57, 1967-1974.
Organisms: Escherichia coli
Substrates and products: 4-nitrophenyl phosphate + H2O -> 4-nitrophenol + phosphate
Inhibitors (-): phosphate
Ki: 0.069 mM for phosphate (pH 10.5, 37°C, free-enzyme); 0.423 mM for phosphate (pH 10.5, 37°C, enzyme immobilized by phosphatase-polyresorcinol complex)
IC50: 2.8 mM for phosphate (pH 10.5, 37°C, free-enzyme); 4 mM for phosphate (pH 10.5, 37°C, enzyme immobilized by phosphatase-polyresorcinol complex)
KM: 1.07 mM for 4-nitrophenyl phosphate (pH 10.5, 37°C, free-enzyme); 2.44 mM for 4-nitrophenyl phosphate (pH 10.5, 37°C, enzyme immobilized by phosphatase-polyresorcinol complex)
pH optimum: 10.2 (maximal activity of both free enzyme and enzyme immobilized by phosphatase-polyresorcinol complex); 10.5 (assay at)
pH range: 5-10 (activity profile of free enzyme is comparable to immobilized enzyme); 10-12 (free enzyme: 60-80% activity, immobilized enzyme: 45-55% activity)
Temperature optimum: 37 °C (assay at); 90 °C (maximal activity of both free enzyme and enzyme immobilized by phosphatase-polyresorcinol complex)
Temperature range: 30-50 °C (activity profile of free enzyme is comparable to immobilized enzyme); 70-90 °C (at temperature values between 70 and 90°C, the immobilized phosphatase shows an activity about 10% higher than that of the free enzyme)
Thermal stability: the thermal stabilities of the immobilized phosphatase are higher than those of the native one
Storage: the storage stabilities of the immobilized phosphatase are higher than those of the native one
Application: biotechnology (alkaline phosphatase from Escherichia coli is immobilized by copolymerization with resorcinol. The phosphatase-polyresorcinol complex synthesized retains about 74% of the original enzymatic activity. On addition to soil, free enzyme is completely inactivated in 4 days, whereas the phosphatase-polyresorcinol complex is comparatively stable.Barley seed coated with the immobilized enzyme exhibits higher rhizosphere phosphatase activity. Under pot culture conditions, an increase in the soil inorganic phosphorus is detected when the seed is encapsulated with the phosphatase-polyresorcinol complex, and a positive influence on biomass and inorganic phosphorus concentration of shoot is observed)
Names used: alkaline phosphatase

Price, P.A.; Toroian, D.; Chan, W.S. Tissue-nonspecific Alkaline Phosphatase Is Required for the Calcification of Collagen in Serum: A possible mechanism for biomineralization (2009), J. Biol. Chem., 284, 4594-4604.
Organisms: Bos taurus
Natural substrates and products: TNAP is an essential component of serum calcification activity and that its role in the shotgun mechanism is to activate the serum nucleator of apatite crystal formation
Substrates and products: 4-nitrophenyl phosphate + H2O -> 4-nitrophenol + phosphate
Inhibitors (-): 1,10-phenanthroline (1 mM, irreversibly inactivates the enzyme)
Source tissue: serum
pH optimum: 10.4 (assay at)
Application: medicine (TNAP is an essential component of serum calcification activity and that its role in the shotgun mechanism is to activate the serum nucleator of apatite crystal formation)
Names used: alkaline phosphatase; TNAP

Schrenkhammer, P.; Rosnizeck, I.C.; Duerkop, A.; Wolfbeis, O.S.; Schaeferling, M. Time-resolved fluorescence-based assay for the determination of alkaline phosphatase activity and application to the screening of its inhibitors (2008), J. Biomol. Screen., 13, 9-16.
Organisms: Bos taurus
Protein: ALPI (P19111)
Substrates and products: 4-nitrophenyl phosphate + H2O -> 4-nitrophenol + phosphate
Inhibitors (-): theophylline
Source tissue: intestine
pH optimum: 8 (assay at)
Temperature optimum: 25 °C (assay at)
Application: biotechnology (an assay is developed for determination of the activity of the ALP using the effect of enhancement of fluorescence of the europium(III)-tetracycline 3:1 complex (Eu(3)TC). Its luminescence, peaking at 616 nm if excited at 405 nm, is enhanced by a factor of 2.5 in the presence of phosphate. Phosphate coordinates to Eu(3)TC and enhances its luminescence intensity as a result of the displacement of water from the inner coordination sphere of the central metal. The assay is performed in a time-resolved (gated) mode, which is shown to yield larger signal changes than steady-state measurement of fluorescence. The limit of detection for ALP is 4 micromol/l. Based on this scheme, a model assay for theophylline as inhibitor for ALP is developed with a linear range from 14 to 68 micromol/l of theophylline)
Names used: alkaline phosphatase; ALP

Hazarika, P.; Kalita, D.; Islam, N.S. Mononuclear and dinuclear peroxotungsten complexes with co-ordinated dipeptides as potent inhibitors of alkaline phosphatase activity (2008), J. Enzyme Inhib. Med. Chem., 23, 504-513.
Organisms: Oryctolagus sp.
Substrates and products: 4-nitrophenyl phosphate + H2O -> 4-nitrophenol + phosphate
Metals and ions: Mg2+
Inhibitors (-): glycyl-glycine; Glycyl-leucine; Na2[W2O3(O2)4(glycyl-glycine)2](3H2O); Na2[W2O3(O2)4(glycyl-leucine)2](3H2O); tungstate; tungstate/H2O2; [WO(O2)2(glycyl-glycine)](3H2O); [WO(O2)2(glycyl-leucine)](3H2O)
IC50: 0.01267 mM for Na2[W2O3(O2)4(glycyl-leucine)2](3H2O) (pH 10, 30°C); 0.0129 mM for Na2[W2O3(O2)4(glycyl-glycine)2](3H2O) (pH 10, 30°C); 0.01584 mM for [WO(O2)2(glycyl-glycine)(H2O)] (pH 10, 30°C); 0.0198 mM for [WO(O2)2(glycyl-leucine)(H2O)] (pH 10, 30°C); 0.02534 mM for tungstate/H2O2 (pH 10, 30°C); 0.03168 mM for tungstate (pH 10, 30°C)
pH optimum: 10 (assay at)
Temperature optimum: 30 °C (assay at)
Names used: alkaline phosphatase; ALP